Microprocessor complex

Organism: Homo sapiens

Subunits:
Microprocessor complex subunit DGCR8 (DGCR8, UniProt Q8WYQ5). Component of the microprocessor complex that acts as a RNA- and heme-binding protein that is involved in the initial step of microRNA (miRNA) biogenesis. Component of the microprocessor complex that is required to process primary miRNA transcripts (pri-miRNAs) to release precursor miRNA (pre-miRNA) in the nucleus. Within the microprocessor complex, DGCR8 function as a molecular anchor necessary for the recognition of pri-miRNA at dsRNA-ssRNA junction and directs DROSHA to cleave 11 bp away form the junction to release hairpin-shaped pre-miRNAs that are subsequently cut by the cytoplasmic DICER to generate mature miRNAs. The heme-bound DGCR8 dimer binds pri-miRNAs as a cooperative trimer (of dimers) and is active in triggering pri-miRNA cleavage, whereas the heme-free DGCR8 monomer binds pri-miRNAs as a dimer and is much less active. Both double-stranded and single-stranded regions of a pri-miRNA are required for its binding. Involved in the silencing of embryonic stem cells self-renewal.
Ribonuclease 3 (DROSHA, UniProt Q9NRR4), EC 3.1.26.3. Ribonuclease III double-stranded (ds) RNA-specific endoribonuclease that is involved in the initial step of microRNA (miRNA) biogenesis. Component of the microprocessor complex that is required to process primary miRNA transcripts (pri-miRNAs) to release precursor miRNA (pre-miRNA) in the nucleus. Within the microprocessor complex, DROSHA cleaves the 3' and 5' strands of a stem-loop in pri-miRNAs (processing center 11 bp from the dsRNA-ssRNA junction) to release hairpin-shaped pre-miRNAs that are subsequently cut by the cytoplasmic DICER to generate mature miRNAs. Involved also in pre-rRNA processing. Cleaves double-strand RNA and does not cleave single-strand RNA. Involved in the formation of GW bodies.